Text mining of the figure suggests these Homo sapiens genes: MMP10, MMP9, MMP16, MMP11, MMP1, MMP12, EIF2AK3, MMP17, MMP21, MMP8, MMP7, TGFB1, MMP20, MMP2, MMP14, KRIT1, MMP25, MMP24, MMP19, MMP27, MMP3, MMP13, MMP15, MMP23B, MMP28

Caption: Hypothetical model of morphine-induced reduction of TSP1 levels via TGFβ1 and its impact on synapse formation. Acute morphine acts via MOR to activate EGFR in astrocytes. The transactivation of EGFR occurs upon MMP/ADAM-mediated release of EGF-like ligands from proteins either anchored to the plasma membrane or in the extracellular matrix (ECM). If TSP1, which contains EGF-like domains, is a substrate of the MMP/ADAM, it will be depleted. Upon chronic morphine treatment, phospho-ERK (pERK) formed by transactivation phosphorylates Ser residues of EGFR and that leads to its endocytosis that by ≥2 h is detectable. This down-regulation of EGFR diminishes TGFβ1-induced TSP1 de novo synthesis. The final outcome of the decreases in TSP1 by limited proteolysis and inhibition of TSP1 synthesis via a different phospho-ERK pathway is a reduction of neurite outgrowth and synapse formation elicited by this gliotransmitter.
Paper: Morphine Modulation of Thrombospondin Levels in Astrocytes and Its Implications for Neurite Outgrowth and Synapse Formation. Hiroko Ikeda, et al. J Biol Chem. 2010 Dec 3;285(49):38415-38427. PMC2992274, F8
Pathway figure: Morphine-induced reduction of TSP1 levels via TGFB1 and its impact on synapse formation
